1,2-Dibromoethane (cpd07971) in ModelSEED biochemistry

formula C2H4Br2, charge 0, mass 188.0; SMILES BrCCBr; InChIKey PAAZPARNPHGIKF-UHFFFAOYSA-N

Synonyms: Ethylene dibromide

KEGG C11088; MetaCyc 12-DIBROMOETHANE

Consumed in:
- NADPH + O2 + 1,2-Dibromoethane => H2O + NADP + HBr + 2-Bromoacetaldehyde (rxn04915, EC 1.14.14.1)
- GSH + 1,2-Dibromoethane <=> H+ + 2 HBr + Glutathione episulfonium ion (rxn04916, EC 2.5.1.18)